methyl gallate
organism not stated, Comparative Toxicogenomics Database, MeSH C052082

Methyl gallate results in decreased activity of protein:
- HMGCR (PMID 36106371)
